UDP-N-acetyl-alpha-D-glucosamine biosynthesis: steps and enzymes across species

Class: Nucleotide-sugar biosynthesis. Curated in 629 organisms.

Sub-pathway: N-acetyl-alpha-D-glucosamine 1-phosphate from alpha-D-glucosamine 6-phosphate (route I)
Step 1 of 2:
- Glucosamine 6-phosphate N-acetyltransferase (EC 2.3.1.4), 9 proteins: D-glucosamine 6-phosphate + acetyl-CoA = N-acetyl-D-glucosamine 6-phosphate + CoA + H(+)
- Glucosamine 6-phosphate N-acetyltransferase 1 (EC 2.3.1.4), 2 proteins: D-glucosamine 6-phosphate + acetyl-CoA = N-acetyl-D-glucosamine 6-phosphate + CoA + H(+)
- Probable glucosamine 6-phosphate N-acetyltransferase (EC 2.3.1.4), 2 proteins: D-glucosamine 6-phosphate + acetyl-CoA = N-acetyl-D-glucosamine 6-phosphate + CoA + H(+)
- Probable glucosamine 6-phosphate N-acetyltransferase 2 (EC 2.3.1.4), 1 protein: D-glucosamine 6-phosphate + acetyl-CoA = N-acetyl-D-glucosamine 6-phosphate + CoA + H(+)
Step 2 of 2:
- Phosphoacetylglucosamine mutase (EC 5.4.2.3), 7 proteins: N-acetyl-alpha-D-glucosamine 1-phosphate = N-acetyl-D-glucosamine 6-phosphate
- Probable phosphoacetylglucosamine mutase (EC 5.4.2.3), 1 protein: N-acetyl-alpha-D-glucosamine 1-phosphate = N-acetyl-D-glucosamine 6-phosphate
- Phosphoacetylglucosamine mutase 2 (EC 5.4.2.3), 1 protein: N-acetyl-alpha-D-glucosamine 1-phosphate = N-acetyl-D-glucosamine 6-phosphate
- Phosphoacetylglucosamine mutase 1 (EC 5.4.2.3), 1 protein: N-acetyl-alpha-D-glucosamine 1-phosphate = N-acetyl-D-glucosamine 6-phosphate

Sub-pathway: N-acetyl-alpha-D-glucosamine 1-phosphate from alpha-D-glucosamine 6-phosphate (route II)
Step 2 of 2:
- Bifunctional protein GlmU (EC 2.7.7.23, 2.3.1.157), 602 proteins: alpha-D-glucosamine 1-phosphate + acetyl-CoA = N-acetyl-alpha-D-glucosamine 1-phosphate + CoA + H(+); N-acetyl-alpha-D-glucosamine 1-phosphate + UTP + H(+) = UDP-N-acetyl-alpha-D-glucosamine + diphosphate
- Bifunctional sugar-1-phosphate nucleotidylyltransferase/acetyltransferase (EC 2.7.7.24, 2.7.7.9, 2.7.7.83, 2.7.7.23, 2.3.1.276, 2.3.1.157), 1 protein: dTTP + alpha-D-glucose 1-phosphate + H(+) = dTDP-alpha-D-glucose + diphosphate; alpha-D-glucose 1-phosphate + UTP + H(+) = UDP-alpha-D-glucose + diphosphate; N-acetyl-alpha-D-galactosamine 1-phosphate + UTP + H(+) = UDP-N-acetyl-alpha-D-galactosamine + diphosphate; N-acetyl-alpha-D-glucosamine 1-phosphate + UTP + H(+) = UDP-N-acetyl-alpha-D-glucosamine + diphosphate; alpha-D-galactosamine 1-phosphate + acetyl-CoA = N-acetyl-alpha-D-galactosamine 1-phosphate + CoA + H(+); alpha-D-glucosamine 1-phosphate + acetyl-CoA = N-acetyl-alpha-D-glucosamine 1-phosphate + CoA + H(+)

Sub-pathway: UDP-N-acetyl-alpha-D-glucosamine from N-acetyl-alpha-D-glucosamine 1-phosphate
Step 1 of 1:
- Bifunctional protein GlmU (EC 2.7.7.23, 2.3.1.157), 602 proteins: alpha-D-glucosamine 1-phosphate + acetyl-CoA = N-acetyl-alpha-D-glucosamine 1-phosphate + CoA + H(+); N-acetyl-alpha-D-glucosamine 1-phosphate + UTP + H(+) = UDP-N-acetyl-alpha-D-glucosamine + diphosphate
- Probable UDP-N-acetylglucosamine pyrophosphorylase (EC 2.7.7.23), 5 proteins: N-acetyl-alpha-D-glucosamine 1-phosphate + UTP + H(+) = UDP-N-acetyl-alpha-D-glucosamine + diphosphate
- UDP-N-acetylglucosamine pyrophosphorylase (EC 2.7.7.23), 2 proteins: N-acetyl-alpha-D-glucosamine 1-phosphate + UTP + H(+) = UDP-N-acetyl-alpha-D-glucosamine + diphosphate
- UDP-N-acetylhexosamine pyrophosphorylase (EC 2.7.4.-, 2.7.7.83, 2.7.7.23), 2 proteins: N-acetyl-alpha-D-galactosamine 1-phosphate + UTP + H(+) = UDP-N-acetyl-alpha-D-galactosamine + diphosphate; N-acetyl-alpha-D-glucosamine 1-phosphate + UTP + H(+) = UDP-N-acetyl-alpha-D-glucosamine + diphosphate; 5-diphospho-1D-myo-inositol 1,2,3,4,6-pentakisphosphate + O-phospho-L-seryl-[protein] = O-diphospho-L-seryl-[protein] + 1D-myo-inositol hexakisphosphate
- UDP-N-acetylglucosamine diphosphorylase 1 (EC 2.7.7.23, 2.7.7.83), 1 protein: N-acetyl-alpha-D-glucosamine 1-phosphate + UTP + H(+) = UDP-N-acetyl-alpha-D-glucosamine + diphosphate; N-acetyl-alpha-D-galactosamine 1-phosphate + UTP + H(+) = UDP-N-acetyl-alpha-D-galactosamine + diphosphate
- UDP-N-acetylglucosamine diphosphorylase 2 (EC 2.7.7.23, 2.7.7.83, 2.7.7.9), 1 protein: N-acetyl-alpha-D-glucosamine 1-phosphate + UTP + H(+) = UDP-N-acetyl-alpha-D-glucosamine + diphosphate; N-acetyl-alpha-D-galactosamine 1-phosphate + UTP + H(+) = UDP-N-acetyl-alpha-D-galactosamine + diphosphate; alpha-D-glucose 1-phosphate + UTP + H(+) = UDP-alpha-D-glucose + diphosphate
- Bifunctional sugar-1-phosphate nucleotidylyltransferase/acetyltransferase (EC 2.7.7.24, 2.7.7.9, 2.7.7.83, 2.7.7.23, 2.3.1.276, 2.3.1.157), 1 protein: dTTP + alpha-D-glucose 1-phosphate + H(+) = dTDP-alpha-D-glucose + diphosphate; alpha-D-glucose 1-phosphate + UTP + H(+) = UDP-alpha-D-glucose + diphosphate; N-acetyl-alpha-D-galactosamine 1-phosphate + UTP + H(+) = UDP-N-acetyl-alpha-D-galactosamine + diphosphate; N-acetyl-alpha-D-glucosamine 1-phosphate + UTP + H(+) = UDP-N-acetyl-alpha-D-glucosamine + diphosphate; alpha-D-galactosamine 1-phosphate + acetyl-CoA = N-acetyl-alpha-D-galactosamine 1-phosphate + CoA + H(+); alpha-D-glucosamine 1-phosphate + acetyl-CoA = N-acetyl-alpha-D-glucosamine 1-phosphate + CoA + H(+)

Sub-pathway: alpha-D-glucosamine 6-phosphate from D-fructose 6-phosphate
Step 1 of 1:
- Glucosamine-6-phosphate deaminase (EC 3.5.99.6), 6 proteins: alpha-D-glucosamine 6-phosphate + H2O = beta-D-fructose 6-phosphate + NH4(+)
- Glucosamine-6-phosphate deaminase 1 (EC 3.5.99.6), 5 proteins: alpha-D-glucosamine 6-phosphate + H2O = beta-D-fructose 6-phosphate + NH4(+)
- Putative glutamine--fructose-6-phosphate aminotransferase [isomerizing] (EC 2.6.1.16), 5 proteins: D-fructose 6-phosphate + L-glutamine = D-glucosamine 6-phosphate + L-glutamate
- Glutamine--fructose-6-phosphate aminotransferase [isomerizing] 1 (EC 2.6.1.16), 4 proteins: D-fructose 6-phosphate + L-glutamine = D-glucosamine 6-phosphate + L-glutamate
- Glutamine--fructose-6-phosphate aminotransferase [isomerizing] 2 (EC 2.6.1.16), 4 proteins: D-fructose 6-phosphate + L-glutamine = D-glucosamine 6-phosphate + L-glutamate
- Glutamine--fructose-6-phosphate aminotransferase [isomerizing] (EC 2.6.1.16), 3 proteins: D-fructose 6-phosphate + L-glutamine = D-glucosamine 6-phosphate + L-glutamate
- Glucosamine-6-phosphate deaminase 2 (EC 3.5.99.6), 3 proteins: alpha-D-glucosamine 6-phosphate + H2O = beta-D-fructose 6-phosphate + NH4(+)
- Probable glutamine--fructose-6-phosphate aminotransferase [isomerizing] (EC 2.6.1.16), 2 proteins: D-fructose 6-phosphate + L-glutamine = D-glucosamine 6-phosphate + L-glutamate
